Cobalamin regulon
Roseovarius sp. 217, RegPrecise 3

Biological process: Cobalamin biosynthesis
Effector: Adenosylcobalamin
Regulator family: RF00174
Regulog: Cobalamin - Rhodobacterales
Regulator type: RNA regulatory element
Size: 4 genes in 2 operons
Method: comparative genomics reconstruction; positions are relative to the first gene's start codon

Regulated operons:
- cbtB-cbtA-Pden_2526. Element: GCATACGAGAGTGGC... at -256 (score 111.3). Genes: cbtB (ROS217_07994): Putative cobalt transporter, subunit CbtB; cbtA (ROS217_07999): Predicted cobalt transporter CbtA; Pden_2526 (ROS217_08004): hypothetical protein.
- ISM_13370. Element: TAGGCTGATCCTGTC... at -306 (score 107.2). Genes: ISM_13370 (ROS217_16870): hypothetical protein.
